Organism: Staphylococcus aureus (strain USA300 / TCH1516)

Sub-pathway: (S)-lactate from pyruvate
Step 1 of 1: L-lactate dehydrogenase 1, gene ldh1 (USA300HOU_0251), UniProt A8Z0K3, EC 1.1.1.27
  (S)-lactate + NAD(+) = pyruvate + NADH + H(+) [RHEA:23444]
  Location: Cytoplasm
  Evidence for the pathway: by sequence model
Step 1 of 1: L-lactate dehydrogenase 2, gene ldh2 (USA300HOU_2594.1), UniProt P0C7U6, EC 1.1.1.27
  (S)-lactate + NAD(+) = pyruvate + NADH + H(+) [RHEA:23444]
  Location: Cytoplasm
  Function: Catalyzes the conversion of lactate to pyruvate (Potential). Contributes to S.aureus growth during nitrosative stress in both aerobically and anaerobically cultured cells, despite playing a secondary role in this resistance mechanism (By similarity).
  Evidence for the pathway: by sequence model

Pathway: pyruvate fermentation to lactate (fermentation) in Staphylococcus aureus (strain USA300 / TCH1516).
